Regulon: glmS regulon
Organism: Clostridium perfringens ATCC 13124
Source: RegPrecise 3
Regulator type: RNA regulatory element
Size: 1 genes in 1 operons
Method: comparative genomics reconstruction; positions are relative to the first gene's start codon
Biological process: Amino sugar metabolism
Effector: Glucosamine-6-phosphate
Regulator family: RF00234
Regulog: glmS - Clostridiaceae

Regulated operons:
Operon glmS
  Element: ATAATAGATTAAAGC... at -302 (score 97.9)
  glmS (CPF_2636): Glucosamine--fructose-6-phosphate aminotransferase [isomerizing] (EC 2.6.1.16)
